N-methyl-terminal-XPK (cpd27616) in ModelSEED biochemistry

formula C15H28N4O3R2, charge 2; SMILES *C[C@H]([NH2+]C)C(=O)N1CCC[C@H]1C(=O)N[C@@H](CCCC[NH3+])C(*)=O

Synonyms: N-methyl-N-terminal-APS-PK-protein; an N terminal N-methyl-(A/S)PK-[protein]; an N terminal methyl-XPK-[protein]; an N-terminal-N-methyl-(A/S/P)PK-[protein]

MetaCyc N-methyl-N-terminal-APS-PK-protein, N-methyl-terminal-XPK

Formed in:
- S-Adenosyl-L-methionine + N-terminal-XPK <=> S-Adenosyl-homocysteine + H+ + N-methyl-terminal-XPK (rxn23229, EC 2.1.1.-)
Consumed in:
- S-Adenosyl-L-methionine + N-methyl-terminal-XPK <=> S-Adenosyl-homocysteine + H+ + NN-dimethyl-terminal-XPK (rxn23230, EC 2.1.1.-)